PRMT2 (protein arginine methyltransferase 2)
Signalling relations curated in SPIKE. Organism: Homo sapiens.

- Interacts with: PGR (Y2H) [PMID 17145710]; HNRNPUL1 (IP) [PMID 16189514]; RXRA (Y2H) [PMID 17145710]; ALK (Y2H) [PMID 17145710]; CPSF7 (IP) [PMID 16189514, 16713569]; HNRNPK [PMID 19101556]; ESR1 (Y2H) [PMID 17145710]; ESR2 (Y2H) [PMID 17145710]; SCARB1 (Y2H) [PMID 17145710]; PPARA (Y2H) [PMID 17145710]; DMRTB1 (IP) [PMID 16189514, 16713569]; PRRC2A (IP) [PMID 14667819, 16713569]; THRB (Y2H) [PMID 17145710]; NCOA6 (Y2H) [PMID 17145710]